MNXR162510: Steryl-Sulfatase

Reaction: H(+) (MNXM1) + sulfate (MNXM58) + androsterone (MNXM730462) = androsterone 3alpha-sulfate (MNXM42074) + H2O (WATER)
Mass and charge balanced.
Compounds:
- H(+) (MNXM1; mnx:PROTON), H, charge 1, SMILES [H+]
- sulfate (MNXM58; chebi:16189), O4S, charge -2, SMILES O=S(=O)([O-])[O-]
- androsterone (MNXM730462; chebi:16032), C19H30O2, charge 0, SMILES C[C@]12CC[C@@H](O)C[C@@H]1CC[C@@H]1[C@@H]2CC[C@]2(C)C(=O)CC[C@@H]12
- androsterone 3alpha-sulfate (MNXM42074; chebi:133003), C19H29O5S, charge -1, SMILES C[C@]12CC[C@@H](OS(=O)(=O)[O-])C[C@@H]1CC[C@@H]1[C@@H]2CC[C@]2(C)C(=O)CC[C@@H]12
- H2O (WATER; mnx:WATER), H2O, charge 0, SMILES [H]O[H]

The same reaction in each source database:
- BiGG RE3220C (Steryl-Sulfatase): H2O H2O + Androsterone Sulfate = H+ + Sulfate + Andrstrn c
- VMH RE3220C: h + androsterone + sulfate => Water + androsterone sulfate
- VMH RE3220L: h + sulfate + androsterone => Water + androsterone sulfate
- VMH RE3220R: androsterone + h + sulfate => Water + androsterone sulfate
